Pathway figure: Proposed biosynthetic pathway of saframycin A
Paper: The Enzymology of Organic Transformations: A Survey of Name Reactions in Biological Systems**. Chia-I Lin, et al. Angew Chem Int Ed Engl. ;56(13):3446-3489. PMC5477795, F21
